RHEA:65652: N-(32-hydroxydotriacontanoyl)-sphing-4-enine + a (9Z,12Z)-octadecadienoyl-containing triacyl-sn-glycerol = N-(32-(9Z,12Z-octadecadienoyloxy)-dotricontanoyl)-sphing-4-enine + a diacylglycerol

Participants:
- N-(32-hydroxydotriacontanoyl)-sphing-4-enine [N-(ω-hydroxydotriacontanoyl)sphingosine]: CHEBI:157644; formula C50H99NO4, charge 0; SMILES CCCCCCCCCCCCC/C=C/[C@@H](O)[C@H](CO)NC(=O)CCCCCCCCCCCCCCCCCCCCCCCCCCCCCCCO
- a (9Z,12Z)-octadecadienoyl-containing triacyl-sn-glycerol [linoleoyl containing 1,2,3-triacyl-sn-glycerol]: CHEBI:144774; formula C23H36O6R2, charge 0; SMILES [1*]C(=O)OC[C@H](COC([3*])=O)OC([2*])=O
- N-(32-(9Z,12Z-octadecadienoyloxy)-dotricontanoyl)-sphing-4-enine [N-(ω-linoleoyloxydotricontanoyl)sphingosine]: CHEBI:157653; formula C68H129NO5, charge 0; SMILES CCCCC/C=C\C/C=C\CCCCCCCC(=O)OCCCCCCCCCCCCCCCCCCCCCCCCCCCCCCCC(=O)N[C@@H](CO)[C@H](O)/C=C/CCCCCCCCCCCCC
- a diacylglycerol [diglyceride]: CHEBI:18035; formula C5H6O5R2, charge 0; SMILES *OCC(CO*)O*
Reaction SMILES (left to right): CCCCCCCCCCCCC/C=C/[C@@H](O)[C@H](CO)NC(=O)CCCCCCCCCCCCCCCCCCCCCCCCCCCCCCCO.[1*]C(=O)OC[C@]([H])(COC([3*])=O)OC([2*])=O>>CCCCC/C=C\C/C=C\CCCCCCCC(=O)OCCCCCCCCCCCCCCCCCCCCCCCCCCCCCCCC(=O)N[C@@H](CO)[C@H](O)/C=C/CCCCCCCCCCCCC.*OCC(CO*)O*
Status: approved, chemically balanced.
Gene Ontology function: GO:0106341 omega-hydroxyceramide transacylase activity
Specific form of: an N-(omega-hydroxy-ultra-long chain fatty acyl)-sphing-4-enine + a (9Z,12Z)-octadecadienoyl-containing triacyl-sn-glycerol = an N-(omega-(9Z,12Z-octadecadienoyloxy)-ultra-long chain fatty acyl)-sphing-4-enine + a diacylglycerol (RHEA:65692)

Enzymes curated in Swiss-Prot (2 proteins, 2 organisms):
- Homo sapiens (Human): PNPLA1, Omega-hydroxyceramide transacylase (Q8N8W4; physiological direction left-to-right; by similarity)
- Mus musculus (Mouse): Pnpla1, Omega-hydroxyceramide transacylase (Q3V1D5; physiological direction left-to-right; curator inference; PMID:28248300)

Literature: PMID:28248300
